TATA-box binding protein associated factor 1
Class: enzyme
Family: TAF1 family
Genes: human TAF1; mouse Taf1; rat Taf1

Ligands:
BAY-299 (inhibitor, inhibition; pIC50 7.9; human)